MNXR116484: RXN-10710.c

Reaction: dihydroconiferyl alcohol + NADP(+) = Dihydroconiferyl aldehyde + H(+) + NADPH
Mass and charge balanced.
EC numbers: 1.1.1

The same reaction in each source database:
- MetaCyc RXN-10710: dihydroconiferyl alcohol + NADP+ <= dihydroconiferyl aldehyde + NADPH + H+
- ModelSEED rxn21075 (RXN-10710.c): NADPH + H+ + dihydroconiferyl aldehyde = NADP + Dihydroconiferyl alcohol
